Relations of Homo sapiens HAGLR in Comparative Toxicogenomics Database, through Pathway Commons

HAGLR is affected by all-trans-retinoic acid [PMID 23724009]; benzo[e]pyrene [PMID 30157460]; birabresib [PMID 35486664]; butanal [PMID 26079696]; cisplatin [PMID 27392435]; dicrotophos [PMID 28302478]; entinostat [PMID 27188386]; ethanol [PMID 28986285]; methapyrilene [PMID 30157460]; nickel atom [PMID 25583101]; pentanal [PMID 26079696]; propofol [PMID 35238236]; silicon dioxide [PMID 23806026]; tris(2-butoxyethyl) phosphate [PMID 29024780]; vorinostat [PMID 27188386].